Reaction: 15-tetracosenal + NADPH = tetracosan-1-ol + NADP(+)
Not balanced or not checked.

The same reaction in each source database:
- ModelSEED: NADP + 1-tetracosanol = NADPH + 3 H+ + (15Z)-tetracos-15-enal

Names: alcohol dehydrogenase [NAD(P)+]; ALCOHOL-DEHYDROGENASE-NADP+-RXN.c.metaexp.CPD-14267_CPD-7874_NADP_NADPH; alcohol dehydrogenase [NAD(P)]; alcohol:NAD(P)+ oxidoreductase; aldehyde reductase (NADPH/NADH); retinal reductase; alcohol dehydrogenase [NAD(P)(+)]
EC numbers: 1.1.1.71 (alcohol dehydrogenase [NAD(P)(+)])
Source identifiers: ModelSEED rxn36010
MetaNetX MNXR181345
